Regulator: BCL9
Type: protein
Organism: Homo sapiens
Identifier: O00512
Protein name: B-cell CLL/lymphoma 9 protein

Targets:
1. BCL9 up-regulates CTNNB1 by binding. PMID 15208637, PMID 11955446
2. BCL9 up-regulates PYGO1 by binding. PMID 11955446